non-specific acid phosphatases (class A) (EC 3.1.3.2): catalytic mechanism

Non-specific acid phosphatases (NSAPs) are bacterial enzymes that catalyse the dephosphorylation of orthophosphoric monoesters to alcohol and phosphate, in addition to being able to catalyse transphosphorylation. They show broad specificity, being able to phosphorylate a wide range of hydroxy compounds, including p-nitrophenyl phosphate, carbamoyl phosphate, pyrophosphate, glucose-6-phosphate, and ATP. During active catalysis, an activated phospho-enzyme (via the nucleophilic His residue) intermediate is formed that is able to transfer its phosphate group to water, glucose or inosine. Nonspecific acid phosphatases share a conserved active site with mammalian glucose-6-phosphatases (G6Pase). They may be divided into three classes (A, B, C) based on sequence similarity.The Escherichia blattae enzyme (EB-NSAP) is a class A NSAP.
Reference protein: Q9S1A6
Reaction: phosphate monoester dianion (CHEBI:67140) + water (CHEBI:15377) => alcohol (CHEBI:30879) + hydrogenphosphate (CHEBI:43474)

Mechanism proposal 1 (rating 3 of 3): The reaction proceeds via a phosphoenzyme intermediate. His 189 functions as a nucleophile to attack the phosphate group, while the departing alcohol is protonated by His 150. Asp 193 functions to modify the nucleophilic properties of His 189, while Arg 183 is proposed to help stabilise the resulting phosphohistidine intermediate. In the second step, the phosphohistidine intermediate is hydrolysed by a water molecule that is deprotonated by His 150.
Step 1. 
References: doi:10.1039/b304012g; X-ray structures of a novel acid phosphatase from Escherichia blattae and its complex with the transition-state analog molybdate (PMID:10835340); An unexpected structural relationship between integral membrane phosphatases and soluble haloperoxidases (PMID:9260289); Structure and Mutational Analysis of the PhoN Protein ofSalmonella typhimuriumProvide Insight into Mechanistic Details‡ (PMID:17263560); Conserved residues in membrane-bound acid pyrophosphatase from Sulfolobus tokodaii, a thermoacidophilic archaeon (PMID:21461791)

Catalytic residues:
- His168 (His150 in PDB 1d2t chain A, CATH 1.20.144.10): proton shuttle (general acid/base)
- Arg201 (Arg183 in PDB 1d2t chain A, CATH 1.20.144.10): electrostatic stabiliser
- His207 (His189 in PDB 1d2t chain A, CATH 1.20.144.10): covalent catalysis
- Asp211 (Asp193 in PDB 1d2t chain A, CATH 1.20.144.10): enhance reactivity
